Reuterin, Phenyllactic Acid, and Exopolysaccharides as Main Antifungal Molecules Produced by Lactic Acid Bacteria: A Scoping Review
Reuterin, Phenyllactic Acid, and Exopolysaccharides as Main Antifungal Molecules Produced by Lactic Acid Bacteria: A Scoping Review. Andrea Ponzio, et al. Foods. 2024 Mar;13(5). PMC10930965, F3

The three biosynthetic pathways of phenyllactic acid

Possible Homo sapiens genes, matched automatically to the figure's text: PAEP, PREP, PTPN22, WDTC1, ATP8A2
